Organism: Cereibacter sphaeroides (strain ATCC 17025 / ATH 2.4.3) (Rhodobacter sphaeroides)

Sub-pathway: protein N(6)-(lipoyl)lysine from octanoyl-[acyl-carrier-protein]
Step 1 of 2: Octanoyltransferase, gene lipB (Rsph17025_0665), UniProt A4WQA7, EC 2.3.1.181
  octanoyl-[ACP] + L-lysyl-[protein] = N(6)-octanoyl-L-lysyl-[protein] + holo-[ACP] + H(+) [RHEA:17665]
  Location: Cytoplasm
  Evidence for the pathway: by sequence model
Step 2 of 2: Lipoyl synthase, gene lipA (Rsph17025_1041), UniProt A4WRC8, EC 2.8.1.8
  [[Fe-S] cluster scaffold protein carrying a second [4Fe-4S](2+) cluster] + N(6)-octanoyl-L-lysyl-[protein] + 2 oxidized [2Fe-2S]-[ferredoxin] + 2 S-adenosyl-L-methionine + 4 H(+) = [[Fe-S] cluster scaffold protein] + N(6)-[(R)-dihydrolipoyl]-L-lysyl-[protein] + 4 Fe(3+) + 2 hydrogen sulfide + 2 5'-deoxyadenosine + 2 L-methionine + 2 reduced [2Fe-2S]-[ferredoxin] [RHEA:16585]
  Cofactors: [4Fe-4S] cluster
  Location: Cytoplasm
  Function: Catalyzes the radical-mediated insertion of two sulfur atoms into the C-6 and C-8 positions of the octanoyl moiety bound to the lipoyl domains of lipoate-dependent enzymes, thereby converting the octanoylated domains into lipoylated derivatives.
  Evidence for the pathway: by sequence model

Pathway: protein lipoylation via endogenous pathway (protein modification) in Cereibacter sphaeroides (strain ATCC 17025 / ATH 2.4.3) (Rhodobacter sphaeroides).
